Gene expression changes in the Wnt/Beta-catenin signaling pathway
Leptin Induces Mitosis and Activates the Canonical Wnt/β-Catenin Signaling Pathway in Neurogenic Regions of Xenopus Tadpole Brain. Melissa Cui Bender, et al. Front Endocrinol (Lausanne). 2017;8:99. PMC5421298, F5

Gene expression changes in the Wnt/β-catenin signaling pathway. Shown is the Kyoto Encyclopedia of Genes and Genomes Wnt/β-catenin signaling pathway with differential gene expression values plotted for genes with false-discovery rate <0.05. The color of each gene represents the direction of regulation (red = positive; gray = no change; green = negative). log2FC = log2 fold change. The intensity of the color is the value relative to the most highly regulated gene (log2FC = 2.6) in the entire dataset.

Candidate Homo sapiens genes, from OCR of the figure and alias matching: SOX17, PPARD, SMAD4, CCND2, CREBBP, JUN, RUVBL1, MYC, TP63, BTRC, AXIN1, GSK3B, PRKACB, BAMBI, NOTUM, SERPINF1, PORCN, DVL2, INVS, RHOA, PRKCA, FZD10, PLCB3, NFATC3, CAMK2G
Candidate Mus musculus genes, from OCR of the figure and alias matching: Sox17, Ppard, Smad4, Ccnd2, Crebbp, Jun, Ruvbl1, Myc, Btrc, Axin1, Gsk3b, Prkacb, Bambi, Notum, Serpinf1, Porcn, Dvl2, Invs, Rhoa, Prkca, Fzd10, Plcb3, Nfatc3, Camk2g
